A compound

Properties:
Formula: C27H46O
Exact mass: 386.3549
Mol weight: 386.65

Reactions:
Lathosterol <=> this compound (R03353, EC 5.3.3.5)
Zymosterol + NADPH + H+ <=> this compound + NADP+ (R07498, EC 1.3.1.72)

Pathways:
Steroid biosynthesis (map00100)
Metabolic pathways (map01100)
Biosynthesis of secondary metabolites (map01110)

Modules:
Cholesterol biosynthesis, FPP => cholesterol (M00101)

Classification:
Lipids > ST  Sterol lipids > ST01 Sterols > ST0101 Cholesterol and derivatives

Name of this compound: 5alpha-Cholest-8-en-3beta-ol
KEGG compound C03845
Also called: Zymostenol; Cholestenol

Cross-references:
CAS: 566-97-2
PubChem: 6582
LIPIDMAPS: LMST01010096
KNApSAcK: C00033775
NIKKAJI: J488.411F
